Relations of Homo sapiens CHAC1 in HumanCyc, through Pathway Commons
These relations were computed from reaction records, so a cited paper may support only one of the underlying steps.

CHAC1 catalyses a step that follows the step catalysed by ESD [PMID 4436331, 27913623]; ETHE1 [PMID 19136963, 23144459, 27913623]; GSR [PMID 923580, 947404, 1569062, 4448168, 14086726, 19109178 and 2 more]; GSS [PMID 7646467, 10369661, 19109178, 25931127, 27913623]; HAGH [PMID 27913623]; N6AMT1 [PMID 21193388, 27913623]; TRMT112 [PMID 21193388, 27913623]; TST [PMID 25225291, 27913623].
CHAC1 catalyses a step that precedes the step catalysed by CNDP2 [PMID 12473676, 19109178, 19346245, 25931127, 27913623]; OPLAH [PMID 9516961, 19109178, 21651516, 23430506, 25931127, 27913623].
CHAC1 controls consumption of glutathionate(1-) [PMID 19109178, 25931127, 27913623].
CHAC1 controls production of 5-oxo-L-prolinate [PMID 19109178, 25931127, 27913623]; L-cysteinylglycine zwitterion [PMID 19109178, 25931127, 27913623].